EC 3.6.3.10: H+/K+-exchanging ATPase (BRENDA)
Reaction: ATP + H2O + H+/in + K+/out = ADP + phosphate + H+/out + K+/in
Class: Hydrolases > Acting on acid anhydrides > Acting on acid anhydrides to catalyse transmembrane movement of substances
Synonyms: (H++K+)-ATPase, Atp12a, ATP1al1, ATP4B, electroneutral H+/K+-ATPase, gastric (H+, K+)-ATPase, gastric H+,K+-ATPase, gastric H+/K+-ATPase, gastric H+K+-ATPase, gastric H,K-ATPase, gastric H/K-ATPase, gastric HK-ATPase, gastric proton pump, H(+),K(+)-ATPase, H+, K+-ATPase, H+,K+-adenosine triphosphatase, H+,K+-ATPase, H+-K+-adenosinetriphosphatase, H+-K+-ATPase, H+-K+-ATPase alpha2, H+/K+ ATPase, H+/K+ pump, H+/K+-ATPase, H+K+-ATPase, H,K-ATPase, H-K-ATPase, HKA, HKalpha1, HKalpha2, HKbeta, More, non-gastric H+/K+ ATPase, non-gastric H+/K+ATPase, non-gastric H,K-ATPase, nongastric H+-K+-ATPase, nongastric H,K-ATPase, nongastric H-K-ATPase, ouabain-sensitive H+/K+-ATPase, Proton pump